Reaction: 6-O-alpha-D-glucopyranosyl-beta-D-fructofuranose (MNXM731238) [side 1] = 6-O-alpha-D-glucopyranosyl-beta-D-fructofuranose (MNXM731238) [side 2]
Mass and charge balanced. Transport between compartments.
Compounds:
- 6-O-alpha-D-glucopyranosyl-beta-D-fructofuranose (MNXM731238; chebi:47999), C12H22O11, charge 0, SMILES OC[C@H]1O[C@H](OC[C@H]2O[C@](O)(CO)[C@@H](O)[C@@H]2O)[C@H](O)[C@@H](O)[C@@H]1O

The same reaction in each source database:
- BiGG: Palatinose C12H22O11 [model boundary] = Palatinose C12H22O11 [extracellular]

Names: Palatinose exchange

Source identifiers: BiGG EX_pala_e
MetaNetX MNXR143048
